ZDHHC4 (zinc finger, DHHC-type containing 4)
Signalling relations curated in SPIKE. Organism: Homo sapiens.

Interacts with: SMAD3 [PMID 15527767]